Response of Mtb to phagocytosis

Organism: Homo sapiens
Source: Reactome R-HSA-9637690; GO: symbiont-mediated perturbation of host defense response (GO:0052031)

Parent pathway: Infection with Mycobacterium tuberculosis
Sub-pathways:
- Manipulation of host energy metabolism
- Inhibition of membrane repair
- Suppression of phagosomal maturation
- Suppression of autophagy
- Suppression of apoptosis

Mycobacterium tuberculosis (Mtb) encounters a vastly changed environment shortly after being internalized by macrophages. The compartment it resides in, the phagosome, is acidified and devoid of important metal ions and is flooded with reactive oxygen and nitrogen species. Steps will be soon taken by the macrophage to "mature" the phagosome with all kinds of lysosomal digestive enzymes. However, unlike most other bacteria species, Mtb has evolved solutions to each of these threats. As a last resort to a strong immune response, some bacteria will enter a dormant state (de Chastellier 2009, Flannagan et al. 2009). To what extent this is true is still unclear (McDaniel et al. 2016). Upon weakening of the immune defense, Mtb reawakens from its dormant state and starts to multiply inside the phagocyte (Repasy et al. 2013).
Evidence (PubMed): 19369951, 23436998, 27379030, 19261352

Members (sub-pathways included) (23): ATP6V1H, CORO1A, CTSG, DUSP16, ENO1, GSK3A, HGS, KPNA1, KPNB1, MAPK1, MAPK3, NOS2, PGK1, RAB5A, RAB7A, RNF213, RPS27A, SFPQ, TRIM27, UBA52, UBB, UBC, VPS33B
Mycobacterium tuberculosis H37Rv genes: PPE2, Rv1410c, Rv3364c, Rv3654c, Rv3655c, eis, esxA, esxG, esxH, lpdC, lprG, lprM, ndkA, ptpA, sapM, secA2